Pathway: urate degradation
Organism: Arabidopsis thaliana (Mouse-ear cress)

Class: Purine metabolism

Sub-pathway: (S)-allantoin from urate
Step 1 of 3: Uricase, gene At2g26230, UniProt O04420, EC 1.7.3.3
  urate + O2 + H2O = 5-hydroxyisourate + H2O2 [RHEA:21368]
  Location: Peroxisome
Step 2 of 3: Uric acid degradation bifunctional protein TTL, gene TTL (At5g58220), UniProt Q9LVM5, EC 4.1.1.97, 3.5.2.17
  5-hydroxyisourate + H2O = 5-hydroxy-2-oxo-4-ureido-2,5-dihydro-1H-imidazole-5-carboxylate + H(+) [RHEA:23736] PMID:20167108, PMID:20511299
  5-hydroxy-2-oxo-4-ureido-2,5-dihydro-1H-imidazole-5-carboxylate + H(+) = (S)-allantoin + CO2 [RHEA:26301] PMID:20167108, PMID:20511299
  Location: Cell membrane; Peripheral membrane protein; Cytoplasmic side. Peroxisome. [Isoform 1]: Peroxisome. [Isoform 2]: Cytoplasm, cytosol
  Evidence for the pathway: experimental (PMID:20167108, PMID:20511299)
Step 3 of 3: Uric acid degradation bifunctional protein TTL, gene TTL (At5g58220), UniProt Q9LVM5, EC 4.1.1.97, 3.5.2.17
  5-hydroxyisourate + H2O = 5-hydroxy-2-oxo-4-ureido-2,5-dihydro-1H-imidazole-5-carboxylate + H(+) [RHEA:23736] PMID:20167108, PMID:20511299
  5-hydroxy-2-oxo-4-ureido-2,5-dihydro-1H-imidazole-5-carboxylate + H(+) = (S)-allantoin + CO2 [RHEA:26301] PMID:20167108, PMID:20511299
  Location: Cell membrane; Peripheral membrane protein; Cytoplasmic side. Peroxisome. [Isoform 1]: Peroxisome. [Isoform 2]: Cytoplasm, cytosol
  Function: Involved in the last two steps of the degradation of uric acid, i.e. the hydrolysis of 5-hydroxyisourate (HIU) to 2-oxo-4-hydroxy-4-carboxy-5-ureidoimidazoline (OHCU) and its stereoselective decarboxylation to (S)-allantoin, a major ureide compound (PubMed:20167108, PubMed:20511299). Might function as a negative regulator to modulate brassinosteroid-mediated plant growth (PubMed:15319482). Together with B1L, prevents plant growth and development, but by opposition to B1L, negatively regulates cold tolerance, probably in a brassinosteroid (BR) and allantoin-dependent manner (PubMed:32664862).
  Evidence for the pathway: experimental (PMID:20167108, PMID:20511299)
